Organism: Homo sapiens

Complexes listed under this subunit:
1. [this subunit] x2 [PDB; PDB:9mjg, PDB:2p0w]

Subunit: HAT1